MNXR155404: Glucuronidation of cerivastatin-M23

Reaction: UDP (MNXM1102128) + Cerivastatin-M23-glucuronide (MNXM744674) = UDP-alpha-D-glucuronate (MNXM1104890) + Cerivastatin-M23 (MNXM744668)
Mass and charge balanced.
Compounds:
- UDP (MNXM1102128; chebi:58223), C9H11N2O12P2, charge -3, SMILES O=C1C=CN([C@@H]2O[C@H](COP(=O)([O-])OP(=O)([O-])[O-])[C@@H](O)[C@H]2O)C(=O)N1
- Cerivastatin-M23-glucuronide (MNXM744674; biggM:cvm23gluc), C31H39FNNaO12, charge 0, SMILES COCC1=C(C2=CC=C(F)C=C2)C(/C=C/C(O)CC(O)C(=O)O[Na])=C(C(C)C)N=C1C(C)COC1OC(C(=O)O)C(O)C(O)C1O
- UDP-alpha-D-glucuronate (MNXM1104890; chebi:58052), C15H19N2O18P2, charge -3, SMILES O=C1C=CN([C@@H]2O[C@H](COP(=O)([O-])OP(=O)([O-])O[C@H]3O[C@H](C(=O)[O-])[C@@H](O)[C@H](O)[C@H]3O)[C@@H](O)[C@H]2O)C(=O)N1
- Cerivastatin-M23 (MNXM744668; biggM:crvsm23), C25H31FNNaO6, charge 0, SMILES COCC1=C(C2=CC=C(F)C=C2)C(/C=C/C(O)CC(O)C(=O)O[Na])=C(C(C)C)N=C1C(C)CO

The same reaction in each source database:
- BiGG CVM23GLUChc (Glucuronidation of cerivastatin-M23): H+ + UDP C9H11N2O12P2 + Cerivastatin-M23-glucuronide = UDP-D-glucuronate + Cerivastatin-M23
